Organism: Blochmanniella floridana

Sub-pathway: pyridoxine 5'-phosphate from D-erythrose 4-phosphate
Step 2 of 5: Erythronate-4-phosphate dehydrogenase, gene pdxB (Bfl497), UniProt Q7VRU9, EC 1.1.1.290
  4-phospho-D-erythronate + NAD(+) = (R)-3-hydroxy-2-oxo-4-phosphooxybutanoate + NADH + H(+) [RHEA:18829]
  Location: Cytoplasm
  Evidence for the pathway: by sequence model
Step 3 of 5: Phosphoserine aminotransferase, gene serC (Bfl383), UniProt Q7VR40, EC 2.6.1.52
  O-phospho-L-serine + 2-oxoglutarate = 3-phosphooxypyruvate + L-glutamate [RHEA:14329]
  4-(phosphooxy)-L-threonine + 2-oxoglutarate = (R)-3-hydroxy-2-oxo-4-phosphooxybutanoate + L-glutamate [RHEA:16573]
  Cofactors: pyridoxal 5'-phosphate
  Location: Cytoplasm
  Function: Catalyzes the reversible conversion of 3-phosphohydroxypyruvate to phosphoserine and of 3-hydroxy-2-oxo-4-phosphonooxybutanoate to phosphohydroxythreonine.
  Evidence for the pathway: by sequence model
Step 5 of 5: Pyridoxine 5'-phosphate synthase, gene pdxJ (Bfl539), UniProt Q7VRR1, EC 2.6.99.2
  3-amino-2-oxopropyl phosphate + 1-deoxy-D-xylulose 5-phosphate = pyridoxine 5'-phosphate + phosphate + 2 H2O + H(+) [RHEA:15265]
  Location: Cytoplasm
  Function: Catalyzes the complicated ring closure reaction between the two acyclic compounds 1-deoxy-D-xylulose-5-phosphate (DXP) and 3-amino-2-oxopropyl phosphate (1-amino-acetone-3-phosphate or AAP) to form pyridoxine 5'-phosphate (PNP) and inorganic phosphate.
  Evidence for the pathway: by sequence model

Pathway: pyridoxine 5'-phosphate biosynthesis (cofactor biosynthesis) in Blochmanniella floridana.
